A compound

Properties
Formula: C11H8O5
Exact mass: 220.0372
Mol weight: 220.18

Reactions
this compound <=> 1,2-Dihydrophthalic acid (R07690)
3-Hydroxy-2-naphthoate + Oxygen <=> this compound (R07691, EC 1.13.11.-)

Pathways
Polycyclic aromatic hydrocarbon degradation (map00624)
Microbial metabolism in diverse environments (map01120)

Name of this compound: 3-[6-(Carboxymethylene)cyclohexa-2,4-dien-1-ylidene]-2-oxopropanate
KEGG compound C16214

Cross-references
PubChem: 47205522
ChEBI: 80384
NIKKAJI: J2.798.868G
